Organism: Oryza sativa
Source: GreenCells
Tissue: root

Markers from single-cell data (lncRNA) (44):
- XLOC_000843
- OSAT_LNC001342
- OSAT_LNC001918
- OSAT_LNC001475
- OSAT_LNC001335
- XLOC_000098
- XLOC_001613
- XLOC_001851
- XLOC_002350
- XLOC_000995
- LOC_Os12r26473
- XLOC_001532
- LOC_Os04r24515
- OSAT_LNC000130
- XLOC_000083
- OSAT_LNC000109
- LOC_Os01r41043
- XLOC_001057
- XLOC_000710
- OSAT_LNC001378
- OSAT_LNC001491
- OSAT_LNC001554
- OSAT_LNC001829
- OSAT_LNC001135
- OSAT_LNC001628
- OSAT_LNC000524
- OSAT_LNC001405
- OSAT_LNC000444
- XLOC_000248
- XLOC_001309
- OSAT_LNC000862
- XLOC_000875
- OSAT_LNC000858
- LOC_Os04r08075
- OSAT_LNC000625
- OSAT_LNC000220
- LOC_Os06r39902
- OSAT_LNC000656
- OSAT_LNC001465
- OSAT_LNC001233
- OSAT_LNC000157
- OSAT_LNC000124
- OSAT_LNC001731
- OSAT_LNC000870

Cell type: Root cap, root
